OptFlux repository model iMA871: Tartrate metabolism
Organism: an organism that the file does not name
2 reactions and 1 gene.

1. Tartrate dehydratase, EC 4.2.1.32
   Tartrate_C4H5O6 ⇌ H2O_H2O + Oxaloacetate_C4H4O5  (cytoplasm)

2. Tartrate dehydrogenase, EC 1.1.1.93
   NAD(+)_C21H27N7O14P2 + Tartrate_C4H5O6 ⇌ Oxaloglycolate + NADH_C21H29N7O14P2  (cytoplasm)
   Genes: g171830